# KIBRA-EX-MER complex
Organism: Drosophila melanogaster
Complex Portal accession: CPX-2706
Also called: Kbr-Ex-Mer complex

Scaffolding complex required for membrane association of Hpo (Q8T0S6), thus regulating the Hippo kinase cascade

Gene Ontology: Kibra-Ex-Mer complex (GO:0036375); positive regulation of hippo signaling (GO:0035332); apical plasma membrane (GO:0016324)

Components:
- ex (Protein expanded, UniProt Q07436)
- Mer (Moesin/ezrin/radixin homolog 2, UniProt Q24564)
- kibra (Protein kibra, UniProt Q9VFG8)

Evidence: biological system reconstruction evidence based on inference from background scientific knowledge used in manual assertion (ECO:0005547)
References: PMID 2858562, PMID 20159600